Left side:
- a quinone [1,4-benzoquinones]: CHEBI:132124; formula C6O2R4, charge 0; SMILES [1*]C1=C([2*])C(=O)C([3*])=C([4*])C1=O
- NADH [NADH(2−)]: CHEBI:57945; formula C21H27N7O14P2, charge -2; SMILES NC(=O)C1=CN([C@@H]2O[C@H](COP(=O)([O-])OP(=O)([O-])OC[C@H]3O[C@@H](n4cnc5c(N)ncnc54)[C@H](O)[C@@H]3O)[C@@H](O)[C@H]2O)C=CC1
- 5 x H(+) [hydron] (inside): CHEBI:15378; formula H, charge 1; SMILES [H+]
Right side:
- a quinol [hydroquinones]: CHEBI:24646; formula C6H2O2R4, charge 0; SMILES [1*]c1c([2*])c(O)c([3*])c([4*])c1O
- NAD(+) [NAD(1−)]: CHEBI:57540; formula C21H26N7O14P2, charge -1; SMILES NC(=O)c1ccc[n+]([C@@H]2O[C@H](COP(=O)([O-])OP(=O)([O-])OC[C@H]3O[C@@H](n4cnc5c(N)ncnc54)[C@H](O)[C@@H]3O)[C@@H](O)[C@H]2O)c1
- 4 x H(+) [hydron] (outside): CHEBI:15378; formula H, charge 1; SMILES [H+]
Reaction SMILES (left to right): [1*]C1=C([2*])C(=O)C([3*])=C([4*])C1=O.NC(=O)C1=CN([C@@H]2O[C@H](COP(=O)([O-])OP(=O)([O-])OC[C@H]3O[C@@H](N4C=NC5=C4N=CN=C5N)[C@H](O)[C@@H]3O)[C@@H](O)[C@H]2O)C=CC1.[H+].[H+].[H+].[H+].[H+]>>[1*]C1=C(O)C([4*])=C([3*])C(O)=C1[2*].NC(=O)C1=CC=C[N+]([C@@H]2O[C@H](COP(=O)([O-])OP(=O)([O-])OC[C@H]3O[C@@H](N4C=NC5=C4N=CN=C5N)[C@H](O)[C@@H]3O)[C@@H](O)[C@H]2O)=C1.[H+].[H+].[H+].[H+]
Status: approved, transport across a membrane, chemically balanced.

- Ralstonia nicotianae (strain ATCC BAA-1114 / GMI1000) (Ralstonia solanacearum): nuoA, NADH-quinone oxidoreductase subunit A (Q8XXQ1; by sequence model); nuoB, NADH-quinone oxidoreductase subunit B (Q8XXQ2; by sequence model); nuoC, NADH-quinone oxidoreductase subunit C (Q8XXQ3; by sequence model); nuoH, NADH-quinone oxidoreductase subunit H (Q8XXQ8; by sequence model); nuoI, NADH-quinone oxidoreductase subunit I (Q8XXQ9; by sequence model); nuoK, NADH-quinone oxidoreductase subunit K (Q8XXR1; by sequence model)
- Ralstonia pickettii (strain 12D): nuoK, NADH-quinone oxidoreductase subunit K (C6BJN9; by sequence model)
- Ralstonia pickettii (strain 12J): nuoK, NADH-quinone oxidoreductase subunit K (B2U7Q1; by sequence model); nuoH, NADH-quinone oxidoreductase subunit H (B2U7Q4; by sequence model); nuoD, NADH-quinone oxidoreductase subunit D (B2U7Q8; by sequence model); nuoC, NADH-quinone oxidoreductase subunit C (B2U7Q9; by sequence model); nuoB, NADH-quinone oxidoreductase subunit B (B2U7R0; by sequence model); nuoA, NADH-quinone oxidoreductase subunit A (B2U7R1; by sequence model)
- Rhizobium etli (strain ATCC 51251 / DSM 11541 / JCM 21823 / NBRC 15573 / CFN 42): nuoH2, NADH-quinone oxidoreductase subunit H 2 (Q2K3T6; by sequence model); nuoI2, NADH-quinone oxidoreductase subunit I 2 (Q2K3T7; by sequence model); nuoD2, NADH-quinone oxidoreductase subunit D 2 (Q2K3U2; by sequence model); nuoB3, NADH-quinone oxidoreductase subunit B 3 (Q2K3U4; by sequence model); nuoK2, NADH-quinone oxidoreductase subunit K 2 (Q2K3V1; by sequence model); nuoB2, NADH-quinone oxidoreductase subunit B 2 (Q2K755; by sequence model); nuoN, NADH-quinone oxidoreductase subunit N (Q2K9R9; by sequence model); nuoK1, NADH-quinone oxidoreductase subunit K 1 (Q2K9S2; by sequence model); nuoI1, NADH-quinone oxidoreductase subunit I 1 (Q2K9S4; by sequence model); nuoH1, NADH-quinone oxidoreductase subunit H 1 (Q2K9S5; by sequence model); nuoD1, NADH-quinone oxidoreductase subunit D 1 (Q2K9T1; by sequence model); nuoC, NADH-quinone oxidoreductase subunit C (Q2K9T3; by sequence model); nuoB1, NADH-quinone oxidoreductase subunit B 1 (Q2K9T4; by sequence model)
- Rhizobium etli (strain CIAT 652): nuoB1, NADH-quinone oxidoreductase subunit B 1 (B3PVZ8; by sequence model); nuoC1, NADH-quinone oxidoreductase subunit C 1 (B3PVZ9; by sequence model); nuoD1, NADH-quinone oxidoreductase subunit D 1 (B3PW00; by sequence model); nuoK1, NADH-quinone oxidoreductase subunit K 1 (B3PW09; by sequence model); nuoK2, NADH-quinone oxidoreductase subunit K 2 (B3PY50; by sequence model); nuoB2, NADH-quinone oxidoreductase subunit B 2 (B3PY57; by sequence model); nuoC2, NADH-quinone oxidoreductase subunit C 2 (B3PY58; by sequence model); nuoD2, NADH-quinone oxidoreductase subunit D 2 (B3PY59; by sequence model)
- Rhizobium johnstonii (strain DSM 114642 / LMG 32736 / 3841) (Rhizobium leguminosarum bv. viciae): nuoK, NADH-quinone oxidoreductase subunit K (Q1MIK4; by sequence model); nuoI, NADH-quinone oxidoreductase subunit I (Q1MIK6; by sequence model); nuoH, NADH-quinone oxidoreductase subunit H (Q1MIK7; by sequence model); nuoD, NADH-quinone oxidoreductase subunit D (Q1MIL2; by sequence model); nuoC, NADH-quinone oxidoreductase subunit C (Q1MIL3; by sequence model); nuoB, NADH-quinone oxidoreductase subunit B (Q1MIL4; by sequence model)
- Rhizobium leguminosarum bv. trifolii (strain WSM1325): nuoK, NADH-quinone oxidoreductase subunit K (C6AUT0; by sequence model)
- Rhizobium leguminosarum bv. trifolii (strain WSM2304): nuoB, NADH-quinone oxidoreductase subunit B (B5ZYL3; by sequence model); nuoC, NADH-quinone oxidoreductase subunit C (B5ZYL4; by sequence model); nuoD, NADH-quinone oxidoreductase subunit D (B5ZYL5; by sequence model); nuoH, NADH-quinone oxidoreductase subunit H (B5ZYM1; by sequence model); nuoI, NADH-quinone oxidoreductase subunit I (B5ZYM2; by sequence model); nuoK, NADH-quinone oxidoreductase subunit K (B5ZYM4; by sequence model)
- Rhizobium meliloti (strain 1021) (Ensifer meliloti) (Sinorhizobium meliloti): nuoA1, NADH-quinone oxidoreductase subunit A 1 (O68852; by sequence model); nuoB1, NADH-quinone oxidoreductase subunit B 1 (O68853; by sequence model); nuoC1, NADH-quinone oxidoreductase subunit C 1 (O68854; by sequence model); nuoA2, NADH-quinone oxidoreductase subunit A 2 (P56895; by sequence model); nuoC2, NADH-quinone oxidoreductase subunit C 2 (P56896; by sequence model); nuoB2, NADH-quinone oxidoreductase subunit B 2 (P56897; by sequence model); nuoD1, NADH-quinone oxidoreductase subunit D 1 (P56907; by sequence model); nuoD2, NADH-quinone oxidoreductase subunit D 2 (P56908; by sequence model); nuoE1, NADH-quinone oxidoreductase subunit E 1 (P56909); nuoE2, NADH-quinone oxidoreductase subunit E 2 (P56910); nuoN2, NADH-quinone oxidoreductase subunit N 2 (P56911; by sequence model); nuoF1, NADH-quinone oxidoreductase subunit F 1 (P56912); nuoF2, NADH-quinone oxidoreductase subunit F 2 (P56913); nuoG2, NADH-quinone oxidoreductase subunit G 2 (P56914); nuoN1, NADH-quinone oxidoreductase subunit N 1 (Q92QN9; by sequence model); nuoK1, NADH-quinone oxidoreductase subunit K 1 (Q92QP2; by sequence model); nuoI1, NADH-quinone oxidoreductase subunit I 1 (Q92QP4; by sequence model); nuoH1, NADH-quinone oxidoreductase subunit H 1 (Q92QP5; by sequence model); nuoI2, NADH-quinone oxidoreductase subunit I 2 (Q92YN8; by sequence model); nuoH2, NADH-quinone oxidoreductase subunit H 2 (Q9EV66; by sequence model); nuoK2, NADH-quinone oxidoreductase subunit K 2 (Q9EV71; by sequence model)
- Rhizobium rhizogenes (strain K84 / ATCC BAA-868) (Agrobacterium radiobacter): nuoB, NADH-quinone oxidoreductase subunit B (B9JD43; by sequence model); nuoC, NADH-quinone oxidoreductase subunit C (B9JD44; by sequence model); nuoH, NADH-quinone oxidoreductase subunit H (B9JD51; by sequence model)
- Rhizorhabdus wittichii (strain DSM 6014 / CCUG 31198 / JCM 15750 / NBRC 105917 / EY 4224 / RW1) (Sphingomonas wittichii): nuoB, NADH-quinone oxidoreductase subunit B (A5VAL8; by sequence model); nuoD, NADH-quinone oxidoreductase subunit D (A5VAM0; by sequence model); nuoH, NADH-quinone oxidoreductase subunit H (A5VAM7; by sequence model); nuoN, NADH-quinone oxidoreductase subunit N (A5VAN3; by sequence model)
- Rhodobacter capsulatus (Rhodopseudomonas capsulata): nuoD, NADH-quinone oxidoreductase subunit D (O07310; by sequence model); nuoF, NADH-quinone oxidoreductase subunit F (O07948); nuoA, NADH-quinone oxidoreductase subunit A (O84969; by sequence model); nuoB, NADH-quinone oxidoreductase subunit B (O84970; by sequence model); nuoC, NADH-quinone oxidoreductase subunit C (O84971; by sequence model); nuoI, NADH-quinone oxidoreductase subunit I (P42031); nuoH, NADH-quinone oxidoreductase subunit H (P42032; by sequence model); nuoL, NADH-quinone oxidoreductase subunit L (P50939); nuoK, NADH-quinone oxidoreductase subunit K (P50940; by sequence model); nuoN, NADH-quinone oxidoreductase subunit N (P50973; by sequence model); nuoM, NADH-quinone oxidoreductase subunit M (P50974); nuoJ, NADH-quinone oxidoreductase subunit J (P50975)
- Rhodococcus erythropolis (strain PR4 / NBRC 100887): nuoK, NADH-quinone oxidoreductase subunit K (C0ZYJ0; by sequence model); nuoI, NADH-quinone oxidoreductase subunit I (C0ZYJ2; by sequence model); nuoB, NADH-quinone oxidoreductase subunit B (C0ZYJ9; by sequence model)
- Rhodococcus jostii (strain RHA1): nuoK, NADH-quinone oxidoreductase subunit K (Q0S440; by sequence model); nuoI, NADH-quinone oxidoreductase subunit I (Q0S442; by sequence model); nuoH, NADH-quinone oxidoreductase subunit H (Q0S443; by sequence model); nuoD, NADH-quinone oxidoreductase subunit D (Q0S447; by sequence model); nuoC, NADH-quinone oxidoreductase subunit C (Q0S448; by sequence model); nuoB, NADH-quinone oxidoreductase subunit B (Q0S449; by sequence model)
- Rhodococcus opacus (strain B4): nuoB, NADH-quinone oxidoreductase subunit B (C1AYM4; by sequence model); nuoI, NADH-quinone oxidoreductase subunit I (C1AZF5; by sequence model); nuoK, NADH-quinone oxidoreductase subunit K (C1AZF7; by sequence model); nuoN, NADH-quinone oxidoreductase subunit N (C1AZG0; by sequence model)
- Rhodopseudomonas palustris (strain ATCC BAA-98 / CGA009): nuoA, NADH-quinone oxidoreductase subunit A (Q6N1Y8; by sequence model); nuoB2, NADH-quinone oxidoreductase subunit B 2 (Q6N1Y9; by sequence model); nuoC, NADH-quinone oxidoreductase subunit C/D (Q6N1Z0; by sequence model); nuoH2, NADH-quinone oxidoreductase subunit H 2 (Q6N1Z4; by sequence model); nuoI2, NADH-quinone oxidoreductase subunit I 2 (Q6N1Z5; by sequence model); nuoK2, NADH-quinone oxidoreductase subunit K 2 (Q6N1Z7; by sequence model); nuoB1, NADH-quinone oxidoreductase subunit B 1 (Q6N5M3; by sequence model); nuoC, NADH-quinone oxidoreductase subunit C (Q6N5M4; by sequence model); nuoD, NADH-quinone oxidoreductase subunit D (Q6N5M5; by sequence model); nuoH1, NADH-quinone oxidoreductase subunit H 1 (Q6N5N1; by sequence model); nuoI1, NADH-quinone oxidoreductase subunit I 1 (Q6N5N2; by sequence model); nuoK1, NADH-quinone oxidoreductase subunit K 1 (Q6N5N4; by sequence model)
- Rhodopseudomonas palustris (strain BisA53): nuoI2, NADH-quinone oxidoreductase subunit I 2 (Q07NL5; by sequence model); nuoH2, NADH-quinone oxidoreductase subunit H 2 (Q07NL6; by sequence model); nuoD, NADH-quinone oxidoreductase subunit D (Q07NM3; by sequence model); nuoB2, NADH-quinone oxidoreductase subunit B 2 (Q07NM6; by sequence model); nuoN, NADH-quinone oxidoreductase subunit N (Q07QW3; by sequence model); nuoK, NADH-quinone oxidoreductase subunit K (Q07QW6; by sequence model); nuoI1, NADH-quinone oxidoreductase subunit I 1 (Q07QW8; by sequence model); nuoH1, NADH-quinone oxidoreductase subunit H 1 (Q07QW9; by sequence model); nuoC, NADH-quinone oxidoreductase subunit C/D (Q07QX3; by sequence model); nuoB1, NADH-quinone oxidoreductase subunit B 1 (Q07QX4; by sequence model); nuoA, NADH-quinone oxidoreductase subunit A (Q07QX5; by sequence model)
- Rhodopseudomonas palustris (strain BisB18): nuoA, NADH-quinone oxidoreductase subunit A (Q20Z39; by sequence model); nuoB2, NADH-quinone oxidoreductase subunit B 2 (Q20Z40; by sequence model); nuoC, NADH-quinone oxidoreductase subunit C/D (Q20Z41; by sequence model); nuoH2, NADH-quinone oxidoreductase subunit H 2 (Q20Z45; by sequence model); nuoI2, NADH-quinone oxidoreductase subunit I 2 (Q20Z46; by sequence model); nuoK, NADH-quinone oxidoreductase subunit K (Q20Z48; by sequence model); nuoI1, NADH-quinone oxidoreductase subunit I 1 (Q215H2; by sequence model); nuoH1, NADH-quinone oxidoreductase subunit H 1 (Q215H3; by sequence model); nuoD, NADH-quinone oxidoreductase subunit D (Q215I0; by sequence model); nuoC, NADH-quinone oxidoreductase subunit C (Q215I2; by sequence model); nuoB1, NADH-quinone oxidoreductase subunit B 1 (Q215I4; by sequence model)
- Rhodopseudomonas palustris (strain BisB5): nuoB2, NADH-quinone oxidoreductase subunit B 2 (Q135X5; by sequence model); nuoD, NADH-quinone oxidoreductase subunit D (Q135X7; by sequence model); nuoH2, NADH-quinone oxidoreductase subunit H 2 (Q135Y3; by sequence model); nuoI2, NADH-quinone oxidoreductase subunit I 2 (Q135Y4; by sequence model); nuoK, NADH-quinone oxidoreductase subunit K (Q13BG6; by sequence model); nuoI1, NADH-quinone oxidoreductase subunit I 1 (Q13BG8; by sequence model); nuoH1, NADH-quinone oxidoreductase subunit H 1 (Q13BG9; by sequence model); nuoC, NADH-quinone oxidoreductase subunit C/D (Q13BH3; by sequence model); nuoB1, NADH-quinone oxidoreductase subunit B 1 (Q13BH4; by sequence model); nuoA, NADH-quinone oxidoreductase subunit A (Q13BH5; by sequence model)
- Rhodopseudomonas palustris (strain HaA2): nuoI2, NADH-quinone oxidoreductase subunit I 2 (Q2IWX5; by sequence model); nuoH2, NADH-quinone oxidoreductase subunit H 2 (Q2IWX6; by sequence model); nuoD, NADH-quinone oxidoreductase subunit D (Q2IWY2; by sequence model); nuoK, NADH-quinone oxidoreductase subunit K (Q2J0E4; by sequence model); nuoI1, NADH-quinone oxidoreductase subunit I 1 (Q2J0E6; by sequence model); nuoH1, NADH-quinone oxidoreductase subunit H 1 (Q2J0E7; by sequence model); nuoC, NADH-quinone oxidoreductase subunit C/D (Q2J0F1; by sequence model); nuoB, NADH-quinone oxidoreductase subunit B (Q2J0F2; by sequence model); nuoA, NADH-quinone oxidoreductase subunit A (Q2J0F3; by sequence model)
- Rhodopseudomonas palustris (strain TIE-1): nuoK, NADH-quinone oxidoreductase subunit K (B3Q6S6; by sequence model); nuoC, NADH-quinone oxidoreductase subunit C/D (B3Q6T3; by sequence model); nuoB2, NADH-quinone oxidoreductase subunit B 2 (B3Q6T4; by sequence model); nuoA, NADH-quinone oxidoreductase subunit A (B3Q6T5; by sequence model); nuoD, NADH-quinone oxidoreductase subunit D (B3Q7N3; by sequence model); nuoC, NADH-quinone oxidoreductase subunit C (B3Q7N4; by sequence model); nuoB1, NADH-quinone oxidoreductase subunit B 1 (B3Q7N5; by sequence model)
- Rhodospirillum centenum (strain ATCC 51521 / SW): nuoN, NADH-quinone oxidoreductase subunit N (B6ISW8; by sequence model); nuoK, NADH-quinone oxidoreductase subunit K (B6ISX1; by sequence model); nuoI, NADH-quinone oxidoreductase subunit I (B6ISX3; by sequence model); nuoH, NADH-quinone oxidoreductase subunit H (B6ISX4; by sequence model); nuoD, NADH-quinone oxidoreductase subunit D (B6ISX8; by sequence model); nuoB, NADH-quinone oxidoreductase subunit B (B6ISY0; by sequence model)
- Rhodospirillum rubrum (strain ATCC 11170 / ATH 1.1.1 / DSM 467 / LMG 4362 / NCIMB 8255 / S1): nuoN, NADH-quinone oxidoreductase subunit N (Q2RU27; by sequence model); nuoI, NADH-quinone oxidoreductase subunit I (Q2RU32; by sequence model); nuoH, NADH-quinone oxidoreductase subunit H (Q2RU33; by sequence model); nuoD, NADH-quinone oxidoreductase subunit D (Q2RU37; by sequence model); nuoC, NADH-quinone oxidoreductase subunit C (Q2RU38; by sequence model); nuoB, NADH-quinone oxidoreductase subunit B (Q2RU39; by sequence model)
- Rhodothermus marinus (Rhodothermus obamensis): nqo9, NADH-quinone oxidoreductase subunit 9 (Q4QSC5); nqo8, NADH-quinone oxidoreductase subunit 8 (Q4QSC6)
- Rickettsia africae (strain ESF-5): nuoI, NADH-quinone oxidoreductase subunit I (C3PLS5; by sequence model); nuoH, NADH-quinone oxidoreductase subunit H (C3PLS6; by sequence model); nuoB, NADH-quinone oxidoreductase subunit B (C3PN71; by sequence model)
- Rickettsia akari (strain Hartford): nuoF, NADH-quinone oxidoreductase subunit F (A8GM77); nuoD, NADH-quinone oxidoreductase subunit D (A8GN50; by sequence model); nuoB, NADH-quinone oxidoreductase subunit B (A8GN54; by sequence model); nuoI, NADH-quinone oxidoreductase subunit I (A8GPY5; by sequence model); nuoH, NADH-quinone oxidoreductase subunit H (A8GPY7; by sequence model)
- Rickettsia bellii (strain OSU 85-389): nuoB, NADH-quinone oxidoreductase subunit B (A8GX77; by sequence model); nuoD, NADH-quinone oxidoreductase subunit D (A8GX80; by sequence model); nuoI, NADH-quinone oxidoreductase subunit I (A8GY32; by sequence model); nuoH, NADH-quinone oxidoreductase subunit H (A8GY33; by sequence model); nuoF, NADH-quinone oxidoreductase subunit F (A8GYE0)
- Rickettsia bellii (strain RML369-C): nuoF, NADH-quinone oxidoreductase subunit F (Q1RHA0); nuoN, NADH-quinone oxidoreductase subunit N (Q1RIF2; by sequence model); nuoA, NADH-quinone oxidoreductase subunit A (Q1RJI5; by sequence model); nuoB, NADH-quinone oxidoreductase subunit B (Q1RJI6; by sequence model); nuoC, NADH-quinone oxidoreductase subunit C (Q1RJI7; by sequence model); nuoD, NADH-quinone oxidoreductase subunit D (Q1RJI9; by sequence model); nuoE, NADH-quinone oxidoreductase subunit E (Q1RJJ1); nuoI, NADH-quinone oxidoreductase subunit I (Q1RKD0; by sequence model); nuoH, NADH-quinone oxidoreductase subunit H (Q1RKD1; by sequence model); nuoG, NADH-quinone oxidoreductase subunit G (Q1RKD2); nuoM, NADH-quinone oxidoreductase subunit M (Q1RKE5); nuoL, NADH-quinone oxidoreductase subunit L (Q1RKE6); nuoK, NADH-quinone oxidoreductase subunit K (Q1RKE7; by sequence model); nuoJ, NADH-quinone oxidoreductase subunit J (Q1RKE8)
- Rickettsia canadensis (strain McKiel): nuoF, NADH-quinone oxidoreductase subunit F (A8EXI1); nuoB, NADH-quinone oxidoreductase subunit B (A8EZ83; by sequence model); nuoD, NADH-quinone oxidoreductase subunit D (A8EZ86; by sequence model); nuoI, NADH-quinone oxidoreductase subunit I (A8EZZ7; by sequence model); nuoH, NADH-quinone oxidoreductase subunit H (A8EZZ9; by sequence model)
- Rickettsia conorii (strain ATCC VR-613 / Malish 7): nuoG, NADH-quinone oxidoreductase subunit G (Q92G92); nuoH, NADH-quinone oxidoreductase subunit H (Q92G93; by sequence model); nuoI, NADH-quinone oxidoreductase subunit I (Q92G94; by sequence model); nuoM, NADH-quinone oxidoreductase subunit M (Q92G96); nuoL, NADH-quinone oxidoreductase subunit L (Q92G97); nuoK, NADH-quinone oxidoreductase subunit K (Q92G98; by sequence model); nuoJ, NADH-quinone oxidoreductase subunit J (Q92G99); nuoN, NADH-quinone oxidoreductase subunit N (Q92HH5; by sequence model); nuoA, NADH-quinone oxidoreductase subunit A (Q92ID5; by sequence model); nuoB, NADH-quinone oxidoreductase subunit B (Q92ID6; by sequence model); nuoC, NADH-quinone oxidoreductase subunit C (Q92ID7; by sequence model); nuoD, NADH-quinone oxidoreductase subunit D (Q92ID8; by sequence model); nuoE, NADH-quinone oxidoreductase subunit E (Q92ID9); nuoF, NADH-quinone oxidoreductase subunit F (Q92JB2)
- Rickettsia felis (strain ATCC VR-1525 / URRWXCal2) (Rickettsia azadi): nuoG, NADH-quinone oxidoreductase subunit G (Q4UK22); nuoH, NADH-quinone oxidoreductase subunit H (Q4UK23; by sequence model); nuoI, NADH-quinone oxidoreductase subunit I (Q4UK24; by sequence model); nuoM, NADH-quinone oxidoreductase subunit M (Q4UK26); nuoL, NADH-quinone oxidoreductase subunit L (Q4UK27); nuoK, NADH-quinone oxidoreductase subunit K (Q4UK28; by sequence model); nuoJ, NADH-quinone oxidoreductase subunit J (Q4UK29); nuoF, NADH-quinone oxidoreductase subunit F (Q4UKA6); nuoN, NADH-quinone oxidoreductase subunit N (Q4UL68; by sequence model); nuoA, NADH-quinone oxidoreductase subunit A (Q4UM05; by sequence model); nuoB, NADH-quinone oxidoreductase subunit B (Q4UM06; by sequence model); nuoC, NADH-quinone oxidoreductase subunit C (Q4UM07; by sequence model); nuoD, NADH-quinone oxidoreductase subunit D (Q4UM08; by sequence model); nuoE, NADH-quinone oxidoreductase subunit E (Q4UM09)
- Rickettsia massiliae (strain Mtu5): nuoF, NADH-quinone oxidoreductase subunit F (A8F0M0); nuoD, NADH-quinone oxidoreductase subunit D (A8F1C5; by sequence model); nuoB, NADH-quinone oxidoreductase subunit B (A8F1C7; by sequence model); nuoI, NADH-quinone oxidoreductase subunit I (A8F2T4; by sequence model)
- Rickettsia peacockii (strain Rustic): nuoI, NADH-quinone oxidoreductase subunit I (C4K221; by sequence model); nuoH, NADH-quinone oxidoreductase subunit H (C4K222; by sequence model); nuoB, NADH-quinone oxidoreductase subunit B (C4K2P3; by sequence model)
- Rickettsia prowazekii (strain Madrid E): nuoG, NADH-quinone oxidoreductase subunit G (Q9ZCF6); nuoH, NADH-quinone oxidoreductase subunit H (Q9ZCF7; by sequence model); nuoI, NADH-quinone oxidoreductase subunit I (Q9ZCF8; by sequence model); nuoM, NADH-quinone oxidoreductase subunit M (Q9ZCG0); nuoL, NADH-quinone oxidoreductase subunit L (Q9ZCG1); nuoK, NADH-quinone oxidoreductase subunit K (Q9ZCG2; by sequence model); nuoJ, NADH-quinone oxidoreductase subunit J (Q9ZCG3); nuoN, NADH-quinone oxidoreductase subunit N (Q9ZD13; by sequence model); nuoA, NADH-quinone oxidoreductase subunit A (Q9ZDH1; by sequence model); nuoB, NADH-quinone oxidoreductase subunit B (Q9ZDH2; by sequence model); nuoC, NADH-quinone oxidoreductase subunit C (Q9ZDH3; by sequence model); nuoD, NADH-quinone oxidoreductase subunit D (Q9ZDH4; by sequence model); nuoE, NADH-quinone oxidoreductase subunit E (Q9ZDH5); nuoF, NADH-quinone oxidoreductase subunit F (Q9ZE33)
- Rickettsia rickettsii (strain Iowa): nuoI, NADH-quinone oxidoreductase subunit I (B0BVB0; by sequence model); nuoH, NADH-quinone oxidoreductase subunit H (B0BVB1; by sequence model); nuoD, NADH-quinone oxidoreductase subunit D (B0BX71; by sequence model); nuoB, NADH-quinone oxidoreductase subunit B (B0BX73; by sequence model)
- Rickettsia rickettsii (strain Sheila Smith): nuoF, NADH-quinone oxidoreductase subunit F (A8GQT6); nuoD, NADH-quinone oxidoreductase subunit D (A8GRR5; by sequence model); nuoB, NADH-quinone oxidoreductase subunit B (A8GRR7; by sequence model); nuoI, NADH-quinone oxidoreductase subunit I (A8GTS0; by sequence model); nuoH, NADH-quinone oxidoreductase subunit H (A8GTS1; by sequence model)
- Rickettsia typhi (strain ATCC VR-144 / Wilmington): nuoG, NADH-quinone oxidoreductase subunit G (Q68VV2); nuoH, NADH-quinone oxidoreductase subunit H (Q68VV3; by sequence model); nuoI, NADH-quinone oxidoreductase subunit I (Q68VV4; by sequence model); nuoM, NADH-quinone oxidoreductase subunit M (Q68VV6); nuoL, NADH-quinone oxidoreductase subunit L (Q68VV7); nuoK, NADH-quinone oxidoreductase subunit K (Q68VV8; by sequence model); nuoJ, NADH-quinone oxidoreductase subunit J (Q68VV9); nuoN, NADH-quinone oxidoreductase subunit N (Q68WJ7; by sequence model); nuoA, NADH-quinone oxidoreductase subunit A (Q68X16; by sequence model); nuoB, NADH-quinone oxidoreductase subunit B (Q68X17; by sequence model); nuoC, NADH-quinone oxidoreductase subunit C (Q68X18; by sequence model); nuoD, NADH-quinone oxidoreductase subunit D (Q68X19; by sequence model); nuoE, NADH-quinone oxidoreductase subunit E (Q68X20); nuoF, NADH-quinone oxidoreductase subunit F (Q68XY3)
- Roseiflexus castenholzii (strain DSM 13941 / HLO8): nuoD1, NADH-quinone oxidoreductase subunit D 1 (A7NIV9; by sequence model); nuoC, NADH-quinone oxidoreductase subunit C (A7NIW0; by sequence model); nuoB1, NADH-quinone oxidoreductase subunit B 1 (A7NIW1; by sequence model); nuoA, NADH-quinone oxidoreductase subunit A (A7NL04; by sequence model); nuoB2, NADH-quinone oxidoreductase subunit B 2 (A7NL05; by sequence model); nuoD2, NADH-quinone oxidoreductase subunit D 2 (A7NL07; by sequence model); nuoN1, NADH-quinone oxidoreductase subunit N 1 (A7NL15; by sequence model); nuoN2, NADH-quinone oxidoreductase subunit N 2 (A7NPD6; by sequence model); nuoK, NADH-quinone oxidoreductase subunit K (A7NPD9; by sequence model)
- Roseiflexus sp. (strain RS-1): nuoK, NADH-quinone oxidoreductase subunit K (A5UVF9; by sequence model); nuoA, NADH-quinone oxidoreductase subunit A (A5UXK0; by sequence model); nuoB1, NADH-quinone oxidoreductase subunit B 1 (A5UXK1; by sequence model); nuoD1, NADH-quinone oxidoreductase subunit D 1 (A5UXK3; by sequence model); nuoD2, NADH-quinone oxidoreductase subunit D 2 (A5UZH7; by sequence model); nuoC, NADH-quinone oxidoreductase subunit C (A5UZH8; by sequence model); nuoB2, NADH-quinone oxidoreductase subunit B 2 (A5UZH9; by sequence model)
- Roseobacter denitrificans (strain ATCC 33942 / OCh 114) (Erythrobacter sp. (strain OCh 114)) (Roseobacter denitrificans): nuoB, NADH-quinone oxidoreductase subunit B (Q163Q1; by sequence model); nuoC, NADH-quinone oxidoreductase subunit C (Q163Q2; by sequence model); nuoD, NADH-quinone oxidoreductase subunit D (Q163Q5; by sequence model); nuoH, NADH-quinone oxidoreductase subunit H (Q163R6; by sequence model); nuoI, NADH-quinone oxidoreductase subunit I (Q163R7; by sequence model)
- Rubrobacter xylanophilus (strain DSM 9941 / JCM 11954 / NBRC 16129 / PRD-1): nuoB, NADH-quinone oxidoreductase subunit B (Q1AVI4; by sequence model); nuoD, NADH-quinone oxidoreductase subunit D (Q1AVI6; by sequence model); nuoH, NADH-quinone oxidoreductase subunit H (Q1AVI7; by sequence model); nuoK, NADH-quinone oxidoreductase subunit K (Q1AVI9; by sequence model); nuoN, NADH-quinone oxidoreductase subunit N (Q1AVJ2; by sequence model)
- Ruegeria pomeroyi (strain ATCC 700808 / DSM 15171 / DSS-3) (Silicibacter pomeroyi): nuoB, NADH-quinone oxidoreductase subunit B (Q5LPR4; by sequence model); nuoC, NADH-quinone oxidoreductase subunit C (Q5LPR5; by sequence model); nuoD, NADH-quinone oxidoreductase subunit D (Q5LPR7; by sequence model); nuoH, NADH-quinone oxidoreductase subunit H (Q5LPS7; by sequence model); nuoI, NADH-quinone oxidoreductase subunit I (Q5LPS9; by sequence model); nuoK, NADH-quinone oxidoreductase subunit K (Q5LPT3; by sequence model)
- Ruegeria sp. (strain TM1040) (Silicibacter sp.): nuoI, NADH-quinone oxidoreductase subunit I (Q1GIM9; by sequence model); nuoH, NADH-quinone oxidoreductase subunit H (Q1GIN0; by sequence model); nuoD, NADH-quinone oxidoreductase subunit D (Q1GIN9; by sequence model); nuoC, NADH-quinone oxidoreductase subunit C (Q1GIP0; by sequence model); nuoB, NADH-quinone oxidoreductase subunit B (Q1GIP1; by sequence model)
- Ruthia magnifica subsp. Calyptogena magnifica: nuoB, NADH-quinone oxidoreductase subunit B (A1AVR3; by sequence model); nuoC, NADH-quinone oxidoreductase subunit C (A1AVR4; by sequence model); nuoD, NADH-quinone oxidoreductase subunit D (A1AVR5; by sequence model); nuoH, NADH-quinone oxidoreductase subunit H (A1AVR9; by sequence model); nuoI, NADH-quinone oxidoreductase subunit I (A1AVS0; by sequence model); nuoK, NADH-quinone oxidoreductase subunit K (A1AVS2; by sequence model); nuoN, NADH-quinone oxidoreductase subunit N (A1AVS5; by sequence model)
- Saccharopolyspora erythraea (strain ATCC 11635 / DSM 40517 / JCM 4748 / NBRC 13426 / NCIMB 8594 / NRRL 2338): nuoN, NADH-quinone oxidoreductase subunit N (A4FPS8; by sequence model); nuoK, NADH-quinone oxidoreductase subunit K (A4FPT1; by sequence model); nuoI, NADH-quinone oxidoreductase subunit I (A4FPT3; by sequence model); nuoH, NADH-quinone oxidoreductase subunit H (A4FPT4; by sequence model); nuoD, NADH-quinone oxidoreductase subunit D (A4FPT8; by sequence model); nuoC, NADH-quinone oxidoreductase subunit C (A4FPT9; by sequence model); nuoB, NADH-quinone oxidoreductase subunit B (A4FPU0; by sequence model)
- Salinibacter ruber (strain DSM 13855 / M31): nuoH, NADH-quinone oxidoreductase subunit H (Q2RYV5; by sequence model); nuoN, NADH-quinone oxidoreductase subunit N (Q2S2K9; by sequence model); nuoK, NADH-quinone oxidoreductase subunit K (Q2S2L3; by sequence model); nuoD, NADH-quinone oxidoreductase subunit D (Q2S5J0; by sequence model); nuoB, NADH-quinone oxidoreductase subunit B (Q2S5J2)
- Salinispora arenicola (strain CNS-205): nuoB1, NADH-quinone oxidoreductase subunit B 1 (A8M069); nuoN, NADH-quinone oxidoreductase subunit N (A8M609; by sequence model); nuoK, NADH-quinone oxidoreductase subunit K (A8M612; by sequence model); nuoD1, NADH-quinone oxidoreductase subunit D 1 (A8M619; by sequence model); nuoC, NADH-quinone oxidoreductase subunit C (A8M620; by sequence model); nuoB2, NADH-quinone oxidoreductase subunit B 2 (A8M621; by sequence model); nuoD2, NADH-quinone oxidoreductase subunit D 2 (A8M8F6; by sequence model)
- Salinispora tropica (strain ATCC BAA-916 / DSM 44818 / JCM 13857 / NBRC 105044 / CNB-440): nuoB1, NADH-quinone oxidoreductase subunit B 1 (A4X1X5); nuoN, NADH-quinone oxidoreductase subunit N (A4X1Z0; by sequence model); nuoK, NADH-quinone oxidoreductase subunit K (A4XC28; by sequence model); nuoD1, NADH-quinone oxidoreductase subunit D 1 (A4XC35; by sequence model); nuoC, NADH-quinone oxidoreductase subunit C (A4XC36; by sequence model); nuoB2, NADH-quinone oxidoreductase subunit B 2 (A4XC37; by sequence model); nuoD2, NADH-quinone oxidoreductase subunit D 2 (A4XCQ7; by sequence model)
- Salmonella agona (strain SL483): nuoN, NADH-quinone oxidoreductase subunit N (B5EZJ7; by sequence model); nuoK, NADH-quinone oxidoreductase subunit K (B5EZK0; by sequence model); nuoH, NADH-quinone oxidoreductase subunit H (B5EZK3; by sequence model); nuoC, NADH-quinone oxidoreductase subunit C/D (B5EZK7; by sequence model); nuoB, NADH-quinone oxidoreductase subunit B (B5EZK8; by sequence model); nuoA, NADH-quinone oxidoreductase subunit A (B5EZK9; by sequence model)
- Salmonella arizonae (strain ATCC BAA-731 / CDC346-86 / RSK2980): nuoA, NADH-quinone oxidoreductase subunit A (A9MJ97; by sequence model); nuoB, NADH-quinone oxidoreductase subunit B (A9MJ98; by sequence model); nuoC, NADH-quinone oxidoreductase subunit C/D (A9MJ99; by sequence model); nuoH, NADH-quinone oxidoreductase subunit H (A9MJA3; by sequence model); nuoK, NADH-quinone oxidoreductase subunit K (A9MJA6; by sequence model); nuoN, NADH-quinone oxidoreductase subunit N (A9MJA9; by sequence model)
- Salmonella choleraesuis (strain SC-B67): nuoA, NADH-quinone oxidoreductase subunit A (Q57M28; by sequence model); nuoB, NADH-quinone oxidoreductase subunit B (Q57M29; by sequence model); nuoC, NADH-quinone oxidoreductase subunit C/D (Q57M30; by sequence model); nuoH, NADH-quinone oxidoreductase subunit H (Q57M34; by sequence model); nuoI, NADH-quinone oxidoreductase subunit I (Q57M35; by sequence model); nuoK, NADH-quinone oxidoreductase subunit K (Q57M37; by sequence model); nuoN, NADH-quinone oxidoreductase subunit N (Q57M40; by sequence model)
- Salmonella dublin (strain CT_02021853): nuoN, NADH-quinone oxidoreductase subunit N (B5FPF7; by sequence model); nuoK, NADH-quinone oxidoreductase subunit K (B5FPG0; by sequence model); nuoH, NADH-quinone oxidoreductase subunit H (B5FPG3; by sequence model); nuoC, NADH-quinone oxidoreductase subunit C/D (B5FPG7; by sequence model); nuoB, NADH-quinone oxidoreductase subunit B (B5FPG8; by sequence model); nuoA, NADH-quinone oxidoreductase subunit A (B5FPG9; by sequence model)
- Salmonella enteritidis PT4 (strain P125109): nuoN, NADH-quinone oxidoreductase subunit N (B5R2Z7; by sequence model); nuoK, NADH-quinone oxidoreductase subunit K (B5R300; by sequence model); nuoC, NADH-quinone oxidoreductase subunit C/D (B5R307; by sequence model); nuoB, NADH-quinone oxidoreductase subunit B (B5R308; by sequence model); nuoA, NADH-quinone oxidoreductase subunit A (B5R309; by sequence model)
- Salmonella gallinarum (strain 287/91 / NCTC 13346): nuoN, NADH-quinone oxidoreductase subunit N (B5RCE1; by sequence model); nuoK, NADH-quinone oxidoreductase subunit K (B5RCE4; by sequence model); nuoC, NADH-quinone oxidoreductase subunit C/D (B5RCF1; by sequence model); nuoB, NADH-quinone oxidoreductase subunit B (B5RCF2; by sequence model); nuoA, NADH-quinone oxidoreductase subunit A (B5RCF3; by sequence model)
- Salmonella heidelberg (strain SL476): nuoN, NADH-quinone oxidoreductase subunit N (B4TBI2; by sequence model); nuoK, NADH-quinone oxidoreductase subunit K (B4TBI5; by sequence model); nuoC, NADH-quinone oxidoreductase subunit C/D (B4TBJ2; by sequence model); nuoB, NADH-quinone oxidoreductase subunit B (B4TBJ3; by sequence model); nuoA, NADH-quinone oxidoreductase subunit A (B4TBJ4; by sequence model)
- Salmonella newport (strain SL254): nuoN, NADH-quinone oxidoreductase subunit N (B4SYY7; by sequence model); nuoK, NADH-quinone oxidoreductase subunit K (B4SYZ0; by sequence model); nuoH, NADH-quinone oxidoreductase subunit H (B4SYZ3; by sequence model); nuoC, NADH-quinone oxidoreductase subunit C/D (B4SYZ7; by sequence model); nuoB, NADH-quinone oxidoreductase subunit B (B4SYZ8; by sequence model); nuoA, NADH-quinone oxidoreductase subunit A (B4SYZ9; by sequence model)
- Salmonella paratyphi A (strain AKU_12601): nuoA, NADH-quinone oxidoreductase subunit A (B5BCL8; by sequence model); nuoB, NADH-quinone oxidoreductase subunit B (B5BCL9; by sequence model); nuoC, NADH-quinone oxidoreductase subunit C/D (B5BCM0; by sequence model); nuoK, NADH-quinone oxidoreductase subunit K (B5BCM7; by sequence model)
- Salmonella paratyphi A (strain ATCC 9150 / SARB42): nuoC, NADH-quinone oxidoreductase subunit C/D (Q5PN53; by sequence model); nuoB, NADH-quinone oxidoreductase subunit B (Q5PN54; by sequence model); nuoA, NADH-quinone oxidoreductase subunit A (Q5PN55; by sequence model); nuoI, NADH-quinone oxidoreductase subunit I (Q5PN58; by sequence model); nuoH, NADH-quinone oxidoreductase subunit H (Q5PN59; by sequence model); nuoK, NADH-quinone oxidoreductase subunit K (Q5PN65; by sequence model); nuoN, NADH-quinone oxidoreductase subunit N (Q5PN71; by sequence model)
- Salmonella paratyphi B (strain ATCC BAA-1250 / SPB7): nuoA, NADH-quinone oxidoreductase subunit A (A9N4C4; by sequence model); nuoB, NADH-quinone oxidoreductase subunit B (A9N581; by sequence model); nuoC, NADH-quinone oxidoreductase subunit C/D (A9N582; by sequence model); nuoH, NADH-quinone oxidoreductase subunit H (A9N586; by sequence model); nuoK, NADH-quinone oxidoreductase subunit K (A9N589; by sequence model); nuoN, NADH-quinone oxidoreductase subunit N (A9N592; by sequence model)
- Salmonella paratyphi C (strain RKS4594): nuoB, NADH-quinone oxidoreductase subunit B (C0Q040; by sequence model); nuoC, NADH-quinone oxidoreductase subunit C/D (C0Q041; by sequence model); nuoH, NADH-quinone oxidoreductase subunit H (C0Q045; by sequence model); nuoK, NADH-quinone oxidoreductase subunit K (C0Q048; by sequence model); nuoN, NADH-quinone oxidoreductase subunit N (C0Q051; by sequence model)
- Salmonella schwarzengrund (strain CVM19633): nuoN, NADH-quinone oxidoreductase subunit N (B4TPJ8; by sequence model); nuoK, NADH-quinone oxidoreductase subunit K (B4TPK1; by sequence model); nuoC, NADH-quinone oxidoreductase subunit C/D (B4TPK8; by sequence model); nuoB, NADH-quinone oxidoreductase subunit B (B4TPK9; by sequence model); nuoA, NADH-quinone oxidoreductase subunit A (B4TPL0; by sequence model)
- Salmonella typhi: nuoG, NADH-quinone oxidoreductase subunit G (P0A1Y5); nuoC, NADH-quinone oxidoreductase subunit C/D (P0A1Y7; by sequence model); nuoE, NADH-quinone oxidoreductase subunit E (P0A1Y9); nuoK, NADH-quinone oxidoreductase subunit K (Q8XFA3; by sequence model); nuoI, NADH-quinone oxidoreductase subunit I (Q8XFD5; by sequence model); nuoA, NADH-quinone oxidoreductase subunit A (Q8XFY2; by sequence model); nuoB, NADH-quinone oxidoreductase subunit B (Q8XGN7; by sequence model); nuoH, NADH-quinone oxidoreductase subunit H (Q8Z527; by sequence model); nuoN, NADH-quinone oxidoreductase subunit N (Q8Z530; by sequence model)
- Salmonella typhimurium (strain LT2 / SGSC1412 / ATCC 700720): nuoG, NADH-quinone oxidoreductase subunit G (P0A1Y4); nuoC, NADH-quinone oxidoreductase subunit C/D (P0A1Y6; by sequence model); nuoE, NADH-quinone oxidoreductase subunit E (P0A1Y8); nuoF, NADH-quinone oxidoreductase subunit F (P33901); nuoH, NADH-quinone oxidoreductase subunit H (Q60010; by sequence model); nuoA, NADH-quinone oxidoreductase subunit A (Q7CQ49; by sequence model); nuoB, NADH-quinone oxidoreductase subunit B (Q7CQ50; by sequence model); nuoI, NADH-quinone oxidoreductase subunit I (Q7CQ51; by sequence model); nuoK, NADH-quinone oxidoreductase subunit K (Q7CQ53; by sequence model); nuoN, NADH-quinone oxidoreductase subunit N (Q8ZNE4; by sequence model)
- Serratia proteamaculans (strain 568): nuoN, NADH-quinone oxidoreductase subunit N (A8GH04; by sequence model); nuoK, NADH-quinone oxidoreductase subunit K (A8GH07; by sequence model); nuoH, NADH-quinone oxidoreductase subunit H (A8GH10; by sequence model); nuoC, NADH-quinone oxidoreductase subunit C/D (A8GH14; by sequence model); nuoB, NADH-quinone oxidoreductase subunit B (A8GH15; by sequence model); nuoA, NADH-quinone oxidoreductase subunit A (A8GH16; by sequence model)

These participants make up RHEA:57888: a quinone + NADH + 5 H(+)(in) = a quinol + NAD(+) + 4 H(+)(out)
General form of 1 reaction(s):
- a ubiquinone + NADH + 5 H(+)(in) = a ubiquinol + NAD(+) + 4 H(+)(out) (RHEA:29091) (part 6 of 7)
